iECW_1372: Inorganic Ion Transport and Metabolism
Organism: Escherichia coli W
117 reactions and 79 genes.

- Silver [cytosol] + H+ [extracellular space] -> Silver [extracellular space] + H+ [cytosol]. Silver transport out via proton antiport, encoded by cusC [ECW_m0624] and cusF [ECW_m0625] and cusB [ECW_m0626] and cusA [ECW_m0627].
- Calcium [cytosol] + H+ [periplasm] -> Calcium [periplasm] + H+ [cytosol]. Calcium (Ca+2) transport out via proton antiport (periplasm), encoded by chaA [ECW_m1308].
- Calcium [cytosol] + Sodium [periplasm] <-> Calcium [periplasm] + Sodium [cytosol]. Calcium / sodium antiporter (1:1), encoded by yrbG [ECW_m3468].
- 2 Chloride [periplasm] + H+ [cytosol] -> 2 Chloride [cytosol] + H+ [periplasm]. Chloride transport out via proton antiport (2:1) (periplasm), encoded by clcA [ECW_m0152] or clcB [ECW_m1757].
- ATP [cytosol] + Cu+ [cytosol] + H2O [cytosol] -> ADP [cytosol] + Cu+ [periplasm] + H+ [cytosol] + Phosphate [cytosol]. Copper (Cu +1) ABC transporter (periplasm) (EC 3.6.3.54), encoded by copA [ECW_m0557].
- 4 Cu+ + 4 H+ + O2 -> 4 Copper + 2 H2O in the periplasm. Cuprous Oxidase (Cu+1) (EC 1.16.3), encoded by cueO [ECW_m0120].
- Copper [periplasm] -> Copper [cytosol]. Copper transport in via permease (no H+), encoded by zupT [ECW_m3305].
- ATP [cytosol] + Copper [cytosol] + H2O [cytosol] -> ADP [cytosol] + Copper [periplasm] + H+ [cytosol] + Phosphate [cytosol]. Copper (Cu+2) ABC transporter (periplasm) (EC 3.6.3.4), encoded by zntA [ECW_m3730].
- 2 Coprogen + FADH2 -> 2 Coprogen unloaded (no Fe(III)) + FAD + 2 Fe2+ + 2 H+ in the cytosol. Coprogen(Fe(III)) reductase, no gene assigned.
- Coprogen unloaded (no Fe(III)) [cytosol] + H+ [periplasm] -> Coprogen unloaded (no Fe(III)) [periplasm] + H+ [cytosol]. Coprogen unloaded secretion, no gene assigned.
- Coprogen unloaded (no Fe(III)) [periplasm] + H+ [periplasm] -> Coprogen unloaded (no Fe(III)) [extracellular space] + H+ [cytosol]. Coprogen unloaded secretion (extracellular), no gene assigned.
- Coprogen unloaded (no Fe(III)) + Iron (Fe3+) -> Coprogen in the extracellular space. Coprogen Fe-loading reaction (spontaneaous), spontaneous (no gene).
- Fe2+ [cytosol] + H+ [periplasm] -> Fe2+ [periplasm] + H+ [cytosol]. Iron (Fe+2) transport out via proton antiport (periplasm), encoded by fieF [ECW_m4266].
- ATP [cytosol] + Fe2+ [periplasm] + H2O [cytosol] -> ADP [cytosol] + Fe2+ [cytosol] + H+ [cytosol] + Phosphate [cytosol]. Iron (II) transport via ABC system (periplasm), encoded by feoB [ECW_m3666].
- Fe2+ [periplasm] + H+ [periplasm] -> Fe2+ [cytosol] + H+ [cytosol]. Iron (II) transport in via proton symport (periplasm), encoded by mntH [ECW_m2624].
- Fe2+ [periplasm] -> Fe2+ [cytosol]. Iron (+2) transport in via permease (no H+), encoded by zupT [ECW_m3305].
- 4 Fe2+ + 4 H+ + O2 -> 4 Iron (Fe3+) + 2 H2O in the periplasm. Ferroxidase (EC 1.16.3.1), encoded by cueO [ECW_m0120].
- ATP [cytosol] + Iron (Fe3+) [periplasm] + H2O [cytosol] -> ADP [cytosol] + Iron (Fe3+) [cytosol] + H+ [cytosol] + Phosphate [cytosol]. Iron (III) transport via ABC system (periplasm to cytoplasm) (EC 3.6.3.30), no gene assigned.
- 2 Coprogen + Reduced FMN -> 2 Coprogen unloaded (no Fe(III)) + 2 Fe2+ + FMN + 2 H+ in the cytosol. Coprogen(Fe(III)) reductase, no gene assigned.
- 2 Coprogen + Reduced riboflavin -> 2 Coprogen unloaded (no Fe(III)) + 2 Fe2+ + 2 H+ + Riboflavin in the cytosol. Coprogen(Fe(III)) reductase, no gene assigned.
- Hydrogen cyanide + Thiosulfate -> H+ + Sulfite + Thiocyanate in the periplasm. Cyanide sulfurtransferase (periplasmic) (EC 2.8.1.1), encoded by pspE [ECW_m1404].
- 2 Aerobactin + FADH2 -> 2 Aerobactin minus Fe3 + FAD + 2 Fe2+ + 2 H+ in the cytosol. Aerobactin reductase, no gene assigned.
- Aerobactin minus Fe3 [cytosol] + H+ [periplasm] -> Aerobactin minus Fe3 [periplasm] + H+ [cytosol]. Aerobactin secretion (to periplasm), no gene assigned.
- 2 Aerobactin + Reduced FMN -> 2 Aerobactin minus Fe3 + 2 Fe2+ + FMN + 2 H+ in the cytosol. Aerobactin reductase, no gene assigned.
- 2 Aerobactin + Reduced riboflavin -> 2 Aerobactin minus Fe3 + 2 Fe2+ + 2 H+ + Riboflavin in the cytosol. Aerobactin reductase, no gene assigned.
- Aerobactin minus Fe3 + Iron (Fe3+) -> Aerobactin in the extracellular space. Aerobactin Fe-loading reaction (spontaneous), spontaneous (no gene).
- Reduced FMN + Isethionic acid + O2 -> FMN + Glycolaldehyde + H2O + H+ + Sulfite in the cytosol. FMNH2-dependent monooxygenase (EC 1.14.14.5), encoded by ssuD [ECW_m1045].
- Reduced FMN + Methanesulfonate + O2 -> Formaldehyde + FMN + H2O + H+ + Sulfite in the cytosol. FMNH2-dependent monooxygenase (methanesulfonate) (EC 1.14.14.34, 1.14.14.5), encoded by ssuD [ECW_m1045].
- Ethanesulfonate + Reduced FMN + O2 -> Acetaldehyde + FMN + H2O + H+ + Sulfite in the cytosol. FMNH2-dependent monooxygenase (ethanesulfonate), encoded by ssuD [ECW_m1045].
- Butanesulfonate + Reduced FMN + O2 -> Butanal + FMN + H2O + H+ + Sulfite in the cytosol. FMNH2-dependent monooxygenase (butanesulfonate) (EC 1.14.14.5), encoded by ssuD [ECW_m1045].
- Reduced FMN + O2 + Sulfoacetate -> FMN + Glyoxylate + H2O + H+ + Sulfite in the cytosol. FMNH2-dependent monooxygenase (sulfoacetate), encoded by ssuD [ECW_m1045].
- ATP [cytosol] + Ferric 2,3-dihydroxybenzoylserine [periplasm] + H2O [cytosol] -> ADP [cytosol] + Ferric 2,3-dihydroxybenzoylserine [cytosol] + H+ [cytosol] + Phosphate [cytosol]. Ferric 2,3-dihydroxybenzoylserine transport via ABC system (periplasm), encoded by fepB [ECW_m0647] and fepC [ECW_m0643] and fepD [ECW_m0645] and fepG [ECW_m0644].
- Ferric 2,3-dihydroxybenzoylserine -> 2,3-dihydroxybenzoylserine + Iron (Fe3+) in the cytosol. Release of Fe(III) from ferric 2,3-dihydroxybenzoylserine, no gene assigned.
- ATP [cytosol] + Fe(III)hydroxamate [periplasm] + H2O [cytosol] -> ADP [cytosol] + Fe(III)hydroxamate [cytosol] + H+ [cytosol] + Phosphate [cytosol]. Ferric-dicitrate transport via ABC system (periplasm), encoded by fhuB [ECW_m0150] and fhuC [ECW_m0148] and fhuD [ECW_m0149].
- FADH2 + 2 Fe(III)hydroxamate -> FAD + 2 Fe2+ + 2 Fe(III)hydoxamate, unloaded + 2 H+ in the cytosol. Fe(III)hydroxamate reductase, no gene assigned.
- Fe(III)hydoxamate, unloaded [cytosol] + H+ [periplasm] -> Fe(III)hydoxamate, unloaded [periplasm] + H+ [cytosol]. Fe(III)hydroxamate unloaded secretion, no gene assigned.
- Fe(III)hydoxamate, unloaded [periplasm] + H+ [periplasm] -> Fe(III)hydoxamate, unloaded [extracellular space] + H+ [cytosol]. Fe(III)hydroxamate unloaded secretion (extracellular), no gene assigned.
- Iron (Fe3+) + Fe(III)hydoxamate, unloaded -> Fe(III)hydroxamate in the extracellular space. Fe(III) hydroxamate Fe-loading reaction (spontaneaous), spontaneous (no gene).
- 2 Fe(III)hydroxamate + Reduced FMN -> 2 Fe2+ + 2 Fe(III)hydoxamate, unloaded + FMN + 2 H+ in the cytosol. Fe(III)hydroxamate reductase, no gene assigned.
- 2 Fe(III)hydroxamate + Reduced riboflavin -> 2 Fe2+ + 2 Fe(III)hydoxamate, unloaded + 2 H+ + Riboflavin in the cytosol. Fe(III)hydroxamate reductase, no gene assigned.
- ATP [cytosol] + Ferrichrome [periplasm] + H2O [cytosol] -> ADP [cytosol] + Ferrichrome [cytosol] + H+ [cytosol] + Phosphate [cytosol]. Ferrichrome transport via ABC system (periplasm) (EC 3.6.3.34), encoded by fhuB [ECW_m0150] and fhuC [ECW_m0148] and fhuD [ECW_m0149].
- FADH2 + 2 Ferrichrome -> FAD + 2 Fe2+ + 2 Ferrichrome minus Fe(III) + 2 H+ in the cytosol. Ferrichrome reductase, no gene assigned.
- Ferrichrome minus Fe(III) [cytosol] + H+ [periplasm] -> Ferrichrome minus Fe(III) [periplasm] + H+ [cytosol]. Ferrichrome (minus Fe) secretion (to periplasm), no gene assigned.
- Ferrichrome minus Fe(III) [periplasm] + H+ [periplasm] -> Ferrichrome minus Fe(III) [extracellular space] + H+ [cytosol]. Ferrichrome (minus Fe) secretion (to extracellular), no gene assigned.
- Iron (Fe3+) + Ferrichrome minus Fe(III) -> Ferrichrome in the extracellular space. Ferrichrome Fe(III)-loading reaction (spontaneous), spontaneous (no gene).
- 2 Ferrichrome + Reduced FMN -> 2 Fe2+ + 2 Ferrichrome minus Fe(III) + FMN + 2 H+ in the cytosol. Ferrichrome reductase, no gene assigned.
- 2 Ferrichrome + Reduced riboflavin -> 2 Fe2+ + 2 Ferrichrome minus Fe(III) + 2 H+ + Riboflavin in the cytosol. Ferrichrome reductase, no gene assigned.
- ATP [cytosol] + Fe-enterobactin [periplasm] + H2O [cytosol] -> ADP [cytosol] + Fe-enterobactin [cytosol] + H+ [cytosol] + Phosphate [cytosol]. Fe-enterobactin transport via ABC system (periplasm) (EC 3.6.3.34), encoded by fepB [ECW_m0647] and fepC [ECW_m0643] and fepD [ECW_m0645] and fepG [ECW_m0644].
- Fe-enterobactin + 3 H2O -> 3 2,3-dihydroxybenzoylserine + Iron (Fe3+) + 3 H+ in the cytosol. Enterochelin Esterase (Fe containing), encoded by fes [ECW_m0639].
- FADH2 + 2 Fe-enterobactin -> 2 Enterochelin + FAD + 2 Fe2+ + 2 H+ in the cytosol. Fe-enterobactin reduction (Fe(III)-unloading), no gene assigned.
- Enterochelin + 3 H2O -> 3 2,3-dihydroxybenzoylserine + 3 H+ in the cytosol. Enterochelin Esterase (EC 3.1.1), encoded by fes [ECW_m0639].
- Enterochelin + H2O -> 2-3-dihydroxybenzoylserine trimer in the cytosol. Enterobactin hydrolase, encoded by yghJ [ECW_m3239].
- 2 Fe-enterobactin + Reduced FMN -> 2 Enterochelin + 2 Fe2+ + FMN + 2 H+ in the cytosol. Fe-enterobactin reduction (Fe(III)-unloading), no gene assigned.
- 2 Fe-enterobactin + Reduced riboflavin -> 2 Enterochelin + 2 Fe2+ + 2 H+ + Riboflavin in the cytosol. Fe-enterobactin reduction (Fe(III)-unloading), no gene assigned.
- Enterochelin [periplasm] + H+ [periplasm] -> Enterochelin [extracellular space] + H+ [cytosol]. Enterochelin transport (secretion periplasm), encoded by tolC [ECW_m3301].
- Enterochelin + Iron (Fe3+) -> Fe-enterobactin in the extracellular space. Enterobactin Fe(III) binding (spontaneous), spontaneous (no gene).
- ATP [cytosol] + Generic ferrioxamine-Fe-III [periplasm] + H2O [cytosol] -> ADP [cytosol] + Generic ferrioxamine-Fe-III [cytosol] + H+ [cytosol] + Phosphate [cytosol]. Ferroxamine transport via ABC system (periplasm), encoded by fhuB [ECW_m0150] and fhuC [ECW_m0148] and fhuD [ECW_m0149].
- FADH2 + 2 Generic ferrioxamine-Fe-III -> FAD + 2 Fe2+ + 2 Ferroxamine minus Fe(3) + 2 H+ in the cytosol. Ferroxamine reductase, encoded by fhuF [ECW_m4727].
- Ferroxamine minus Fe(3) [cytosol] + H+ [periplasm] -> Ferroxamine minus Fe(3) [periplasm] + H+ [cytosol]. Ferroxamine (minus Fe3) secretion (to periplasm), no gene assigned.
- Ferroxamine minus Fe(3) [periplasm] + H+ [periplasm] -> Ferroxamine minus Fe(3) [extracellular space] + H+ [cytosol]. Ferroxamine (minus Fe3) secretion (to extracellular), no gene assigned.
- Iron (Fe3+) + Ferroxamine minus Fe(3) -> Generic ferrioxamine-Fe-III in the extracellular space. Ferroxamine Fe3-loading reaction (spontaneous), spontaneous (no gene).
- 2 Generic ferrioxamine-Fe-III + Reduced FMN -> 2 Fe2+ + 2 Ferroxamine minus Fe(3) + FMN + 2 H+ in the cytosol. Ferroxamine reductase, encoded by fhuF [ECW_m4727].
- 2 Generic ferrioxamine-Fe-III + Reduced riboflavin -> 2 Fe2+ + 2 Ferroxamine minus Fe(3) + 2 H+ + Riboflavin in the cytosol. Ferroxamine reductase, encoded by fhuF [ECW_m4727].
- Hydrogen sulfide + 2 O2 -> 2 H+ + Sulfate in the cytosol. Hydrogen sulfide oxidation, no gene assigned.
- ATP [cytosol] + H2O [cytosol] + Mercury charged 2 [cytosol] -> ADP [cytosol] + H+ [cytosol] + Mercury charged 2 [periplasm] + Phosphate [cytosol]. Mercury (Hg+2) ABC transporter (periplasm), encoded by zntA [ECW_m3730].
- H+ [periplasm] + Mercury charged 2 [cytosol] -> H+ [cytosol] + Mercury charged 2 [periplasm]. Mercury (Hg+2) transport out via proton antiport (periplasm), encoded by fieF [ECW_m4266].
- ATP [cytosol] + H2O [cytosol] + Molybdate [periplasm] -> ADP [cytosol] + H+ [cytosol] + Molybdate [cytosol] + Phosphate [cytosol]. Molybdate transport via ABC system (periplasm) (EC 3.6.3.29), encoded by (modA [ECW_m0818] and modB [ECW_m0819] and modC [ECW_m0820]) or (cysA [ECW_m2650] and cysU [ECW_m2652] and cysW [ECW_m2651] and sbp [ECW_m4269]) or (cysA [ECW_m2650] and cysP [ECW_m2653] and cysU [ECW_m2652] and cysW [ECW_m2651]).
- 2 H+ [cytosol] + Magnesium [periplasm] <-> 2 H+ [periplasm] + Magnesium [cytosol]. Magnesium (Mg+2) transport in/out via proton antiport (periplasm), no gene assigned.
- Magnesium [periplasm] -> Magnesium [cytosol]. Magnesium (+2) transport in via diffusion, encoded by corA [ECW_m4117].
- ATP [cytosol] + H2O [cytosol] + Magnesium [periplasm] -> ADP [cytosol] + H+ [cytosol] + Magnesium [cytosol] + Phosphate [cytosol]. Magnesium (Mg+2) ABC transporter (ubtake, periplasm) (EC 3.6.3.2), encoded by mgtA [ECW_m4604].
- Nitrous oxide [periplasm] <-> Nitrous oxide [cytosol]. Nitrious oxide transport (diffusion), spontaneous (no gene).
- 3 H+ [periplasm] + 2 Sodium [cytosol] -> 3 H+ [cytosol] + 2 Sodium [periplasm]. Sodium proton antiporter (H:NA is 1.5) (periplasm), encoded by nhaB [ECW_m1271].
- 2 H+ [periplasm] + Sodium [cytosol] -> 2 H+ [cytosol] + Sodium [periplasm]. Sodium proton antiporter (H:NA is 2) (periplasm), encoded by nhaA [ECW_m0018].
- H+ [periplasm] + Sodium [cytosol] -> H+ [cytosol] + Sodium [periplasm]. Sodium transport out via proton antiport (cytoplasm to periplasm), encoded by cmr [ECW_m0900] or chaA [ECW_m1308].
- Nitric oxide [periplasm] <-> Nitric oxide [cytosol]. NO transport (diffusion), spontaneous (no gene).
- Ammonium [periplasm] <-> Ammonium [cytosol]. Ammonia reversible transport (periplasm), encoded by amtB [ECW_m0523] (can also be spontaneous).
- O2 [periplasm] <-> O2 [cytosol]. O2 transport via diffusion (periplasm), spontaneous (no gene).
- H+ [periplasm] + Phosphate [periplasm] <-> H+ [cytosol] + Phosphate [cytosol]. Phosphate reversible transport via symport (periplasm), encoded by pitB [ECW_m3261] or ptiA [ECW_m3752].
- ATP [cytosol] + H2O [cytosol] + Phosphate [periplasm] -> ADP [cytosol] + H+ [cytosol] + 2 Phosphate [cytosol]. Phosphate transport via ABC system (uptake, periplasm) (EC 3.6.3.27), encoded by pstA [ECW_m4025] and pstB [ECW_m4024] and pstC [ECW_m4026] and pstS [ECW_m4027].
- 2 H+ [periplasm] + Selenate [periplasm] -> 2 H+ [cytosol] + Selenate [cytosol]. Selenate transport via proton symport (periplasm), encoded by cysA [ECW_m2650] and cysP [ECW_m2653] and cysU [ECW_m2652] and cysW [ECW_m2651].
- Menaquinol 8 + Selenate -> H2O + Menaquinone 8 + Selenite in the cytosol. Selenate reductase, encoded by ynfE [ECW_m1752] and ynfF [ECW_m1753] and ynfG [ECW_m1754] and ynfH [ECW_m1755].
- 4 Reduced glutathione + 2 H+ + Selenite -> Selenodiglutathione + Oxidized glutathione + 3 H2O in the cytosol. Selenate glutathione reductase, no gene assigned.
- Selenodiglutathione + H+ + NADPH -> Glutathiolselenolate + Reduced glutathione + NADP+ in the cytosol. Selenate glutathione reductase II, no gene assigned.
- Glutathiolselenolate + NADPH -> Reduced glutathione + NADP+ + Selenide in the cytosol. Selenate glutathione reductase III, no gene assigned.
- Arsenate + 2 Reduced glutathione -> Arsenite + Oxidized glutathione + H2O in the cytosol. Arsenate reductase (EC 1.20.4.1), encoded by arsC [ECW_m3763] and grxB [ECW_m1171].
- H+ [periplasm] + Selenite [periplasm] -> H+ [cytosol] + Selenite [cytosol]. Selenite transport via proton symport (periplasm), encoded by cysA [ECW_m2650] and cysP [ECW_m2653] and cysU [ECW_m2652] and cysW [ECW_m2651].
- Sulfur dioxide [periplasm] <-> Sulfur dioxide [cytosol]. SO2 transport via diffusion (periplasm), spontaneous (no gene).
- H+ [periplasm] + Sulfate [periplasm] -> H+ [cytosol] + Sulfate [cytosol]. Sulfate transport in via proton symport (periplasm to cytoplasm), encoded by ychM [ECW_m1292].
- ATP [cytosol] + H2O [cytosol] + Sulfate [periplasm] -> ADP [cytosol] + H+ [cytosol] + Phosphate [cytosol] + Sulfate [cytosol]. Sulfate transport via ABC system (periplasm) (EC 3.6.3.25), encoded by (cysA [ECW_m2650] and cysP [ECW_m2653] and cysU [ECW_m2652] and cysW [ECW_m2651]) or (modA [ECW_m0818] and modB [ECW_m0819] and modC [ECW_m0820]) or (cysA [ECW_m2650] and cysU [ECW_m2652] and cysW [ECW_m2651] and sbp [ECW_m4269]).
- ATP [cytosol] + H2O [cytosol] + Thiosulfate [periplasm] -> ADP [cytosol] + H+ [cytosol] + Phosphate [cytosol] + Thiosulfate [cytosol]. Thiosulfate transport via ABC system (periplasm) (EC 3.6.3.25), encoded by (cysA [ECW_m2650] and cysP [ECW_m2653] and cysU [ECW_m2652] and cysW [ECW_m2651]) or (cysA [ECW_m2650] and cysU [ECW_m2652] and cysW [ECW_m2651] and sbp [ECW_m4269]).
- ATP [cytosol] + H2O [cytosol] + Tungstate [periplasm] -> ADP [cytosol] + H+ [cytosol] + Phosphate [cytosol] + Tungstate [cytosol]. Tungstate transport via ABC system (periplasm) (EC 3.6.3.55), encoded by modA [ECW_m0818] and modB [ECW_m0819] and modC [ECW_m0820].
- Enterochelin [periplasm] + H+ [periplasm] -> Enterochelin [extracellular space] + H+ [cytosol]. Enterochelin transport (secretion periplasm), encoded by pstS [ECW_m4027].
- ATP [cytosol] + H2O [cytosol] + Salmochelin-S2-Fe-III [periplasm] -> ADP [cytosol] + H+ [cytosol] + Phosphate [cytosol] + Salmochelin-S2-Fe-III [cytosol]. Salmochelin s2 Fe III transport via ABC system periplasm, encoded by gspG [ECW_m3232] and gspC [ECW_m3236] and gspE [ECW_m3234] and fepG [ECW_m0644].
- Iron (Fe3+) + Salmochelin-S2 -> Salmochelin-S2-Fe-III in the extracellular space. Salmochelin s2 Fe III sequestration, spontaneous (no gene).
- ATP [cytosol] + H2O [cytosol] + Salmochelin-S4-Fe-III [periplasm] -> ADP [cytosol] + H+ [cytosol] + Phosphate [cytosol] + Salmochelin-S4-Fe-III [cytosol]. Salmochelin S4 Fe III transport via ABC system periplasm, encoded by gspG [ECW_m3232] and gspC [ECW_m3236] and gspE [ECW_m3234] and fepG [ECW_m0644].
- Iron (Fe3+) + Salmochelin-S4 -> Salmochelin-S4-Fe-III in the extracellular space. Salmochelin S4 Fe III binding spontaneous, spontaneous (no gene).
- ATP [cytosol] + Cadmium [cytosol] + H2O [cytosol] -> ADP [cytosol] + Cadmium [periplasm] + H+ [cytosol] + Phosphate [cytosol]. Cadmium (Cd+2) ABC transporter (periplasm) (EC 3.6.3.46, 3.6.3.3), encoded by zntA [ECW_m3730].
- Cadmium [periplasm] -> Cadmium [cytosol]. Cadmium (+2) transport in via permease (no H+), encoded by zupT [ECW_m3305].
- Cadmium [cytosol] + H+ [periplasm] -> Cadmium [periplasm] + H+ [cytosol]. Cadmium (Cd+2) transport out via proton antiport (periplasm), encoded by fieF [ECW_m4266] or zitB [ECW_m0807].
- ATP [cytosol] + Co2+ [cytosol] + H2O [cytosol] -> ADP [cytosol] + Co2+ [periplasm] + H+ [cytosol] + Phosphate [cytosol]. Cobalt (Co+2) ABC transporter (periplasm), encoded by zntA [ECW_m3730].
- Co2+ [periplasm] -> Co2+ [cytosol]. Cobalt transport in via permease (no H+), encoded by zupT [ECW_m3305] or corA [ECW_m4117].
- Co2+ [cytosol] + H+ [periplasm] -> Co2+ [periplasm] + H+ [cytosol]. Cobalt (Co+2) transport out via proton antiport (periplasm), encoded by zitB [ECW_m0807] or fieF [ECW_m4266].
- ATP [cytosol] + H2O [cytosol] + Potassium [periplasm] -> ADP [cytosol] + H+ [cytosol] + Potassium [cytosol] + Phosphate [cytosol]. Potassium ABC transporter (periplasm) (EC 3.6.3.10, 3.6.3.12), encoded by kdpA [ECW_m0749] and kdpB [ECW_m0748] and kdpC [ECW_m0747].
- H+ [periplasm] + Potassium [cytosol] -> H+ [cytosol] + Potassium [periplasm]. Potassium transport out via proton antiport (periplasm), encoded by chaA [ECW_m1308] or cmr [ECW_m0900] or kefB [ECW_m3606] or kefC [ECW_m0047].
- H+ [periplasm] + Potassium [periplasm] -> H+ [cytosol] + Potassium [cytosol]. Potassium transport in via proton symport (periplasm), encoded by (sapD [ECW_m1387] and trkA [ECW_m3557] and trkH [ECW_m4149]) or kch [ECW_m1342] or kup [ECW_m4050].
- H+ [periplasm] + Manganese [cytosol] -> H+ [cytosol] + Manganese [periplasm]. Manganese (Mn+2) transport out via proton antiport (periplasm), encoded by fieF [ECW_m4266] or zitB [ECW_m0807].
- Manganese [periplasm] -> Manganese [cytosol]. Manganese transport in via permease (no H+), encoded by zupT [ECW_m3305].
- Nitrite [cytosol] + Nitrate [periplasm] -> Nitrite [periplasm] + Nitrate [cytosol]. Nitrate transport in via nitrite antiport (periplasm), encoded by narK [ECW_m1316].
- H+ [periplasm] + Nitrite [periplasm] <-> H+ [cytosol] + Nitrite [cytosol]. Nitrite transport in via proton symport, reversible (periplasm), encoded by nirC [ECW_m3623] or narK [ECW_m1316].
- ATP [cytosol] + H2O [cytosol] + Nickel [cytosol] -> ADP [cytosol] + H+ [cytosol] + Nickel [periplasm] + Phosphate [cytosol]. Nickle (Ni+2) ABC transporter (periplasm) (EC 3.6.3.24), encoded by zntA [ECW_m3730].
- Nickel [periplasm] -> Nickel [cytosol]. Nickel (+2) transport in via permease (no H+), encoded by corA [ECW_m4117].
- H+ [periplasm] + Nickel [cytosol] -> H+ [cytosol] + Nickel [periplasm]. Nickle (Ni+2) transport out via proton antiport (periplasm), encoded by fieF [ECW_m4266] or zitB [ECW_m0807].
- ATP [cytosol] + H2O [cytosol] + Nickel [periplasm] -> ADP [cytosol] + H+ [cytosol] + Nickel [cytosol] + Phosphate [cytosol]. Nickel transport via ABC system (uptake, periplasm) (EC 3.6.3.24), encoded by (nikA [ECW_m3738] and nikB [ECW_m3739] and nikC [ECW_m3740] and nikD [ECW_m3741] and nikE [ECW_m3742]) or mgtA [ECW_m4604].
- ATP [cytosol] + H2O [cytosol] + Zinc [cytosol] -> ADP [cytosol] + H+ [cytosol] + Phosphate [cytosol] + Zinc [periplasm]. Zinc (Zn+2) ABC transporter, efflux (periplasm) (EC 3.6.3.5), encoded by zntA [ECW_m3730].
- Zinc [periplasm] -> Zinc [cytosol]. Zinc transport in via permease (no H+), encoded by zupT [ECW_m3305].
- H+ [periplasm] + Zinc [cytosol] -> H+ [cytosol] + Zinc [periplasm]. Zinc (Zn+2) transport out via proton antiport (periplasm), encoded by fieF [ECW_m4266] or zitB [ECW_m0807].
- ATP [cytosol] + H2O [cytosol] + Zinc [periplasm] -> ADP [cytosol] + H+ [cytosol] + Phosphate [cytosol] + Zinc [cytosol]. Zinc (Zn+2) transport via ABC system (periplasm) (EC 3.6.3.5), encoded by znuA [ECW_m2032] and znuB [ECW_m2034] and znuC [ECW_m2033].